YNCI0010C (SGD:S000006535)
Organism: Saccharomyces cerevisiae S288C
Type: Gene Ontology causal activity model

Annotated activities:
- YNCI0010C acts in translational elongation [PMID 9023104]
- YNCI0010C has triplet codon-amino acid adaptor activity [PMID 9023104]
Other statements:
- YNCI0010C (located in cytosol) [PMID 9023104]